A human disease entry

Genes:
* (CTRCT1) GJA8 (gap junction protein alpha 8)
* (CTRCT2) CRYGC (crystallin gamma C)
* (CTRCT3) CRYBB2 (crystallin beta B2)
* (CTRCT4) CRYGD (crystallin gamma D)
* (CTRCT5) HSF4 (heat shock transcription factor 4)
* (CTRCT6) EPHA2 (EPH receptor A2)
* (CTRCT9) CRYAA (crystallin alpha A)
* (CTRCT10) CRYBA1 (crystallin beta A1)
* (CTRCT11) PITX3 (paired like homeodomain 3)
* (CTRCT12) BFSP2 (beaded filament structural protein 2)
* (CTRCT13) GCNT2 (glucosaminyl (N-acetyl) transferase 2 (I blood group))
* (CTRCT14) GJA3 (gap junction protein alpha 3)
* (CTRCT15) MIP (major intrinsic protein of lens fiber)
* (CTRCT16) CRYAB (crystallin alpha B)
* (CTRCT17) CRYBB1 (crystallin beta B1)
* (CTRCT18) FYCO1 (FYVE and coiled-coil domain autophagy adaptor 1)
* (CTRCT19) LIM2 (lens intrinsic membrane protein 2)
* (CTRCT20) CRYGS (crystallin gamma S)
* (CTRCT21) MAF (MAF bZIP transcription factor)
* (CTRCT22) CRYBB3 (crystallin beta B3)
* (CTRCT23) CRYBA4 (crystallin beta A4)
* (CTRCT30) VIM (vimentin)
* (CTRCT31) CHMP4B (charged multivesicular body protein 4B)
* (CTRCT33) BFSP1 (beaded filament structural protein 1)
* (CTRCT34) FOXE3 (forkhead box E3)
* (CTRCT36) TDRD7 (tudor domain containing 7)
* (CTRCT38) AGK (acylglycerol kinase)
* (CTRCT39) CRYGB (crystallin gamma B)
* (CTRCT40) NHS (NHS actin remodeling regulator)
* (CTRCT41) WFS1 (wolframin ER transmembrane glycoprotein)
* (CTRCT42) CRYBA2 (crystallin beta A2)
* (CTRCT43) UNC45B (unc-45 myosin chaperone B)
* (CTRCT44) LSS (lanosterol synthase)
* (CTRCT45) SIPA1L3 (signal induced proliferation associated 1 like 3)
* (CTRCT46) LEMD2 (LEM domain nuclear envelope protein 2)
* (CTRCT47) SLC16A12 (solute carrier family 16 member 12)
* (CTRCT48) DNMBP (dynamin binding protein)
* (CTRCT49) PANK4 (pantothenate kinase 4 (inactive))

Pathways:
* Protein processing in endoplasmic reticulum (hsa04141)
* Rap1 signaling pathway (hsa04015)

This disease is Cataract.
KEGG disease H01202
Category: Nervous system disease

Cataracts can be defined as any opacity of the crystalline lens, often associated with breakdown of the lens microarchitecture, possibly including vacuole formation and disarray of lens cells, which can cause large fluctuations in density resulting in light scattering. In addition, light scattering and opacity will occur if there is a significant amount of high molecular weight protein aggregates. Cataracts can be classified by the age at onset: a congenital or infantile cataract presents within the first year of life; a juvenile cataract presents within the first decade of life; a presenile cataract presents before the age of about 45 years, and senile or age-related cataract after that. Congenital cataracts are a major cause of induced blindness in children, and inherited cataracts are the major cause of congenital cataracts. Inherited congenital cataracts have been associated with mutations in specific genes, including those of crystallins, gap junction proteins, membrane transport and channel proteins, the cytoskeleton, and growth and transcription factors. Inherited congenital cataracts may be inherited as autosomal dominant (most frequent), autosomal recessive, or X-linked traits.

Classification:
* Human diseases > Nervous system diseases > Eye disease
* Human diseases in ICD-11 classification > 09 Diseases of the visual system > Disorders of the eyeball anterior segment > Disorders of lens > 9B10  Cataract

Cross-references:
* ICD-11: 9B10
* ICD-10: H26 Q12.0
* MeSH: D002386
* OMIM: 116200 604307 601547 115700 116800 116600 604219 600881 610623 611597 116700 601885 615274 613763 611544 610019 615277 116100 610202 609741 610425 116300 605387 611391 612968 613887 614691 615188 302200 116400 115900 616279 616509 616851 212500 612018 618415 619593

References:
* Shiels A and Hejtmancik JF. Genetic origins of cataract. Arch Ophthalmol 125:165-73 (2007) doi:10.1001/archopht.125.2.165
* Hejtmancik JF. Congenital cataracts and their molecular genetics. Semin Cell Dev Biol 19:134-49 (2008) doi:10.1016/j.semcdb.2007.10.003
* Santana A and Waiswo M. The genetic and molecular basis of congenital cataract. Arq Bras Oftalmol 74:136-42 (2011) doi:10.1590/S0004-27492011000200016
* Huang B and He W. Molecular characteristics of inherited congenital cataracts. Eur J Med Genet 53:347-57 (2010) doi:10.1016/j.ejmg.2010.07.001
* Shiels A et al. A missense mutation in the human connexin50 gene (GJA8) underlies autosomal dominant "zonular pulverulent" cataract, on chromosome 1q. Am J Hum Genet 62:526-32 (1998) PMID:9497259 [GJA8]
* Heon E et al. The gamma-crystallins and human cataracts: a puzzle made clearer. Am J Hum Genet 65:1261-7 (1999) PMID:10521291 [CRYGC]
* Litt M et al. Autosomal dominant cerulean cataract is associated with a chain termination mutation in the human beta-crystallin gene CRYBB2. Hum Mol Genet 6:665-8 (1997) PMID:9158139 [CRYBB2]
* Stephan DA et al. Progressive juvenile-onset punctate cataracts caused by mutation of the gammaD-crystallin gene. Proc Natl Acad Sci U S A 96:1008-12 (1999) PMID:9927684 [CRYGD]
* Bu L et al. Mutant DNA-binding domain of HSF4 is associated with autosomal dominant lamellar and Marner cataract. Nat Genet 31:276-8 (2002) PMID:12089525 [HSF4]
* Shiels A et al. The EPHA2 gene is associated with cataracts linked to chromosome 1p. Mol Vis 14:2042-55 (2008) PMID:19005574 [EPHA2]
* Litt M et al. Autosomal dominant congenital cataract associated with a missense mutation in the human alpha crystallin gene CRYAA. Hum Mol Genet 7:471-4 (1998) PMID:9467006 [CRYAA]
* Kannabiran C et al. Autosomal dominant zonular cataract with sutural opacities is associated with a splice mutation in the betaA3/A1-crystallin gene. Mol Vis 4:21 (1998) PMID:9788845 [CRYBA1]
* Semina EV et al. A novel homeobox gene PITX3 is mutated in families with autosomal-dominant cataracts and ASMD. Nat Genet 19:167-70 (1998) PMID:9620774 [PITX3]
* Conley YP et al. A juvenile-onset, progressive cataract locus on chromosome 3q21-q22 is associated with a missense mutation in the beaded filament structural protein-2. Am J Hum Genet 66:1426-31 (2000) PMID:10729115 [BFSP2]
* Yu LC et al. Molecular basis of the adult i phenotype and the gene responsible for the expression of the human blood group I antigen. Blood 98:3840-5 (2001) PMID:11739194 [GCNT2]
* Mackay D et al. Connexin46 mutations in autosomal dominant congenital cataract. Am J Hum Genet 64:1357-64 (1999) PMID:10205266 [GJA3]
* Berry V et al. Missense mutations in MIP underlie autosomal dominant 'polymorphic' and lamellar cataracts linked to 12q. Nat Genet 25:15-7 (2000) PMID:10802646 [MIP]
* Berry V et al. Alpha-B crystallin gene (CRYAB) mutation causes dominant congenital posterior polar cataract in humans. Am J Hum Genet 69:1141-5 (2001) PMID:11577372 [CRYAB]
* Mackay DS et al. A nonsense mutation in CRYBB1 associated with autosomal dominant cataract linked to human chromosome 22q. Am J Hum Genet 71:1216-21 (2002) PMID:12360425 [CRYBB1]
* Chen J et al. Mutations in FYCO1 cause autosomal-recessive congenital cataracts. Am J Hum Genet 88:827-838 (2011) PMID:21636066 [FYCO1]
* Pras E et al. A missense mutation in the LIM2 gene is associated with autosomal recessive presenile cataract in an inbred Iraqi Jewish family. Am J Hum Genet 70:1363-7 (2002) PMID:11917274 [LIM2]
* Sun H et al. Gamma-S crystallin gene (CRYGS) mutation causes dominant progressive cortical cataract in humans. J Med Genet 42:706-10 (2005) PMID:16141006 [CRYGS]
* Jamieson RV et al. Domain disruption and mutation of the bZIP transcription factor, MAF, associated with cataract, ocular anterior segment dysgenesis and coloboma. Hum Mol Genet 11:33-42 (2002) PMID:11772997 [MAF]
* Riazuddin SA et al. Mutations in betaB3-crystallin associated with autosomal recessive cataract in two Pakistani families. Invest Ophthalmol Vis Sci 46:2100-6 (2005) PMID:15914629 [CRYBB3]
* Billingsley G et al. CRYBA4, a novel human cataract gene, is also involved in microphthalmia. Am J Hum Genet 79:702-9 (2006) PMID:16960806 [CRYBA4]
* Muller M et al. Dominant cataract formation in association with a vimentin assembly disrupting mutation. Hum Mol Genet 18:1052-7 (2009) PMID:19126778 [VIM]
* Shiels A et al. CHMP4B, a novel gene for autosomal dominant cataracts linked to chromosome 20q. Am J Hum Genet 81:596-606 (2007) PMID:17701905 [CHMP4B]
* Ramachandran RD et al. Autosomal recessive juvenile onset cataract associated with mutation in BFSP1. Hum Genet 121:475-82 (2007) PMID:17225135 [BFSP1]
* Khan SY et al. FOXE3 contributes to Peters anomaly through transcriptional regulation of an autophagy-associated protein termed DNAJB1. Nat Commun 7:10953 (2016) PMID:27218149 [FOXE3]
* Lachke SA et al. Mutations in the RNA granule component TDRD7 cause cataract and glaucoma. Science 331:1571-6 (2011) PMID:21436445 [TDRD7]
* Aldahmesh MA et al. Identification of a truncation mutation of acylglycerol kinase (AGK) gene in a novel autosomal recessive cataract locus. Hum Mutat 33:960-2 (2012) PMID:22415731 [AGK]
* AlFadhli S et al. Novel crystallin gamma B mutations in a Kuwaiti family with autosomal dominant congenital cataracts reveal genetic and clinical heterogeneity. Mol Vis 18:2931-6 (2012) PMID:23288985 [CRYGB]
* Coccia M et al. X-linked cataract and Nance-Horan syndrome are allelic disorders. Hum Mol Genet 18:2643-55 (2009) PMID:19414485 [NHS]
* Berry V et al. Wolfram gene (WFS1) mutation causes autosomal dominant congenital nuclear cataract in humans. Eur J Hum Genet 21:1356-60 (2013) PMID:23531866 [WFS1]
* Reis LM et al. Whole exome sequencing in dominant cataract identifies a new causative factor, CRYBA2, and a variety of novel alleles in known genes. Hum Genet 132:761-70 (2013) PMID:23508780 [CRYBA2]
* Hansen L et al. The myosin chaperone UNC45B is involved in lens development and autosomal dominant juvenile cataract. Eur J Hum Genet 22:1290-7 (2014) PMID:24549050 [UNC45B]
* Mori M et al. Lanosterol synthase mutations cause cholesterol deficiency-associated cataracts in the Shumiya cataract rat. J Clin Invest 116:395-404 (2006) PMID:16440058 [LSS]
* Evers C et al. SIPA1L3 identified by linkage analysis and whole-exome sequencing as a novel gene for autosomal recessive congenital cataract. Eur J Hum Genet 23:1627-33 (2015) PMID:25804400 [SIPA1L3]
* Boone PM et al. Hutterite-type cataract maps to chromosome 6p21.32-p21.31, cosegregates with a homozygous mutation in LEMD2, and is associated with sudden cardiac death. Mol Genet Genomic Med 4:77-94 (2016) PMID:26788539 [LEMD2]
* Castorino JJ et al. Juvenile cataract-associated mutation of solute carrier SLC16A12 impairs trafficking of the protein to the plasma membrane. Invest Ophthalmol Vis Sci 52:6774-84 (2011) PMID:21778275 [SLC16A12]
* Ansar M et al. Bi-allelic Loss-of-Function Variants in DNMBP Cause Infantile Cataracts. Am J Hum Genet 103:568-578 (2018) PMID:30290152 [DNMBP]
* Sun M et al. A novel mutation of PANK4 causes autosomal dominant congenital posterior cataract. Hum Mutat 40:380-391 (2019) PMID:30585370 [PANK4]
